microRNA: gga-miR-1690-5p
Species: Gallus gallus
Database: miRTarBase
Content: experimentally tested microRNA to target interactions; genes are those of the organism named

Repressed targets with strong evidence (1):
- TAT (tyrosine aminotransferase): Luciferase reporter assay; PMID 27295280
